Type: protein
Organism: Homo sapiens

Targets:
1. [this protein] up-regulates the activity of RAF1 by binding. PMID 16239230
2. [this protein] is a component of PP2Ca_R1A_Bd (complex). PMID 23454242

Regulator: PPP2R5D
Identifier: Q14738
Protein name: Serine/threonine-protein phosphatase 2A 56 kDa regulatory subunit delta isoform